S-CD-Apo-SP-Complex (cpd36206) in ModelSEED biochemistry

Synonyms: an S-sulfanyl-[cysteine desulfurase]-[disordered-form scaffold protein] complex

MetaCyc S-CD-Apo-SP-Complex

Formed in:
- Persulfurated-L-cysteine-desulfurases + D-form-FeS-Cluster-Scaffold-Proteins <=> S-CD-Apo-SP-Complex (rxn47132)
Consumed in:
- S-CD-Apo-SP-Complex <=> CD-S-SP-Complex (rxn47413)